Pathway figure: Immunosuppressive metabolites in tumoral immune evasion: redundancies, clinical efforts, and pathways forward
Paper: Immunosuppressive metabolites in tumoral immune evasion: redundancies, clinical efforts, and pathways forward. Maria Rain Jennings, et al. J Immunother Cancer. 2021;9(10):e003013. PMC8527165, F2
Candidate Homo sapiens genes, from OCR of the figure and alias matching: LAT2, AHR, GPR35, CA3, ARNT, ADO, AR

Caption: The redundant signaling networks of immunosuppressive metabolites. Kynurenine (KYN) pathway (left—green): KYN enters the cell via the LAT1, LAT2 or PAT4 transporters. In the cytoplasm, KYN binds the AhR-cPGES-Hsp90-AIP complex. AIP dissociates from the complex after KYN binds, and the KYN-AhR-cPGES-Hsp90 complex translocates into the nucleus. within the nucleus, cPGES and Hsp90 dissociate, and AhR forms a heterodimer with Arnt that modulates gene expression in a widespread manner. Kynurenic acid (KYNA) also agonizes the extracellular GPR35 receptor, which inhibits Akt, p38, and ERK1/2 phosphorylation, and quinolinic acid (QUINA) agonizes the NMDA receptors to increase intracellular Ca2+ and ROS and decrease IFN-γ and TNF-α production. Adenosine (ADO) (top center left—yellow): ADO can agonize four different G-protein coupled receptors (GPR35), of which A2AAR and A2BAR stimulate cAMP generation and downstream immunosuppression mediated by the cAMP-PKA-CREB pathway, shown in orange. (Nor)epinephrine (NOR) (top center right—magenta): NOR and epinephrine (EPI) can agonize either α-adrenergic or β-adrenergic receptors (β-AR). Agonism of all three β-AR elicits immunosuppressive signaling cascades through cAMP-PKA-CREB. Prostaglandin E2 (PGE2) (top rightadrenergic—blue): similar to ADO, PGE2 can agonize four receptors, of which two (EP2 and EP4) elicit immunosuppressive signaling cascades through cAMP-PKA-CREB. cAMP-PKA-CREB signaling pathway: cAMP production is increased by ADO, NOR, and/or PGE2 signaling through Gs-mediated activation of adenylate cyclase. adenylate cyclase generates cAMP from ATP, and cAMP then activates PKA. A cAMP-PKA complex enters the nucleus where it phosphorylates the CREB transcription factor. phosphorylated CREB recruits HAT and CBP and then modulates target gene expression. All proteins are denoted by text within shapes while metabolites are free-floating text. Straight lines indicate an enzyme catalyzed reaction while curved lines indicate transport or are included for clarity. AXAR, adenosine receptor; AhR, aryl hydrocarbon receptor; AIP, aryl hydrocarbon receptor-interacting protein; ARNT, aryl hydrocarbon receptor nuclear translocator; Ca2+, calcium ion; cAMP, cyclic AMP; CBP, CREB binding protein; cPGES, cytosolic PGE synthase; CREB, cAMP-response element binding protein; EPX, PGE2 receptor; ERK, extracellular signal-regulated kinase; GX, protein G; HAT, histone acetyltransferase; Hsp, heat shock protein; IFN-γ, interferon gamma; LAT, L-type/large neutral amino acid transporter; NMDAR, N-Methyl-D-aspartate receptor; P, phosphate group; PAT, proton-assisted amino acid transporter; ROS, reactive oxidative species; TNF-α, tumor necrosis factor alpha.
